A compound

## Properties
  Formula: C16H16N2O2
  Exact mass: 268.1212
  Mol weight: 268.3104

Name of this compound: N-Butyl-beta-carboline-3-carboxylate
KEGG compound C13805

## Cross-references
  CAS: 84454-35-3
  PubChem: 854050
  ChEBI: 34867
  NIKKAJI: J2.786.485F
